Curated chemical-gene interactions, Comparative Toxicogenomics Database
Organism: organism not stated

Effects on cell and tissue processes:
- the compound results in increased positive regulation of removal of superoxide radicals (PMID 26141518)

Compound: matairesinol (MeSH C068935)
